Regulon: LtbR regulon
Species: Brevibacterium linens BL2
Database: RegPrecise 3
Biological process: Leucine biosynthesis
Regulator family: IclR
Regulator locus tag: BlinB01001039
Regulog: LtbR - Micrococcineae
Regulator type: Transcription factor
Regulation mode: repressor
Size: 7 genes in 3 operons
Method: comparative genomics reconstruction; positions are relative to the first gene's start codon

Regulated operons:
- ilvB-ilvB-ilvN-ilvC. Site: AGTCCCATTCTGCGAGACG at -215 (score 5). Genes: ilvB (BlinB01001178): Acetolactate synthase large subunit (EC 2.2.1.6); ilvB (BlinB01001177): Acetolactate synthase large subunit (EC 2.2.1.6); ilvN (BlinB01001176): Acetolactate synthase small subunit (EC 2.2.1.6); ilvC (BlinB01001175): Ketol-acid reductoisomerase (EC 1.1.1.86).
- ltbR. Site: CATCTCGCCCACTGAGACG at -34 (score 4.8). Genes: ltbR (BlinB01001039): Leucine and tryptophan biosynthesis transcriptional regulator LtbR, IclR family.
- leuC-leuD. Site: CGTCTCAGTGGGCGAGATG at -183 (score 4.8). Genes: leuC (BlinB01001040): 3-isopropylmalate dehydratase large subunit (EC 4.2.1.33); leuD (BlinB01001041): 3-isopropylmalate dehydratase small subunit (EC 4.2.1.33).
